2 reactions in ModelSEED biochemistry, ordered through shared intermediates.

1. trehalose synthetase (rxn25697): ADPglucose + D-Glucose <=> ADP + H+ + TRHL. EC 2.4.1.245; dG'0 -2.7 +/- 0.7 kcal/mol (eQuilibrator)
2. unnamed reaction (rxn41403): D-Glucose + NDP-alpha-D-glucoses <=> TRHL + Nucleoside-Diphosphates. EC 2.4.1.245

Name of this MetaCyc pathway: trehalose biosynthesis VI
Classes: Trehalose Biosynthesis; Organic Solute Biosynthesis; Metabolic Regulator Biosynthesis; Sugar Biosynthesis; Carbohydrate Biosynthesis